References for The Protein-induced Lipid Toroidal Pore (Lipid Pore) Family (TC 1.D.40)
============================================================

Stoddart D., Ayub M., Hofler L., Raychaudhuri P., Klingelhoefer JW., Maglia G., Heron A. and Bayley H. (2014). Functional truncated membrane pores. Proc Natl Acad Sci U S A. 111(7):2425-30.